Curated chemical-gene interactions, Comparative Toxicogenomics Database
Organism: Caenorhabditis elegans

Effects on cell and tissue processes:
- the compound results in decreased nematode larval development, in Mitochondria (PMID 22718972)

Compound: Ethidium (MeSH D004996)
